Curated chemical-gene interactions, Comparative Toxicogenomics Database
Organism: Homo sapiens

The compound results in decreased expression of protein:
- CCNA2, CCNB1, CCND3, CCNE1, CDK2, CDKN1A, CDKN1B (PMID 15729575)
- BIRC2, BIRC3, CFLAR, XIAP (PMID 15498850)
- IFNG, TNF (PMID 19888466)
- HSPB1 (PMID 16299251)
- PPARG (PMID 17341418)

The compound results in increased expression of protein:
- CXCL8 (PMID 20174873)
- GCLC (PMID 21728338)
- HIF1A (PMID 17658243)
- HMOX1 (PMID 15618017)
- PPARD (PMID 17341418)
- TG (PMID 11078701)

The compound results in decreased expression of mRNA:
- HDAC1, HDAC2, HDAC3 (PMID 21957481)
- CYP4A11, FAS (PMID 16712844)
- TLR2 (PMID 20174873)

The compound results in increased expression of:
- CDKN1A, GFAP, PTGS2, RARB, RXRA (PMID 15254749)

The compound results in increased expression of mRNA:
- CGB3 (PMID 15941851)
- FABP4 (PMID 16573735)
- GCLC (PMID 21728338)
- HMOX1 (PMID 11078701)
- MMP1 (PMID 19136476)

The compound results in increased activity of protein:
- CASP3 (PMID 11785780)
- HSF1 (PMID 34170685)
- PPARG (PMID 15707588)

The compound results in decreased phosphorylation of protein:
- MAPK1, MAPK3 (PMID 19888466)
- NFKBIA (PMID 15498850)

The compound results in increased cleavage of protein:
- CASP3 (PMID 16299251)
- PARP1 (PMID 15498850)

The compound results in decreased activity of protein:
- IL1B (PMID 11457450)
- RELA (PMID 15498850)

The compound affects the stability of protein:
- HIF1A (PMID 17658243)

The compound results in increased secretion of protein:
- LEP (PMID 11092516)

The compound results in decreased localization of protein:
- NFKB1 (PMID 16299251)

The compound affects the activity of protein:
- NR3C1 (PMID 15187150)

The compound affects the expression of:
- PPARG (PMID 15254749)

The compound results in decreased expression of mRNA alternative form:
- TBXA2R (PMID 16499875)

The compound results in decreased susceptibility to protein:
- TGFB1 (PMID 19429239)

The compound results in decreased expression of:
- VIM (PMID 15254749)

Interactions in context:
- ABCC1 protein affects the export of the compound analog (PMID 14979731)
- ABCC1 protein affects the glutathionylation of the compound (PMID 21728338)
- ABCC1 protein affects the reaction [the compound promotes the reaction [NFE2L2 protein results in increased expression of GCLC protein]] (PMID 21728338)
- ABCC1 protein affects the reaction [the compound results in increased expression of GCLC protein] (PMID 21728338)
- ABCC1 protein results in increased transport of the compound metabolite (PMID 21728338)
- [ABCC1 protein results in increased transport of the compound metabolite] affects the reaction [the compound results in increased expression of GCLC protein] (PMID 21728338)
- [verlukast binds to and results in decreased activity of ABCC1 protein] inhibits the reaction [the compound results in increased expression of GCLC protein] (PMID 21728338)
- ABCC3 protein affects the export of the compound analog (PMID 14979731)
- [Medroxyprogesterone Acetate inhibits the reaction [[AKR1C3 protein results in increased metabolism of Prostaglandin D2] which results in increased abundance of Dinoprost]] which results in increased abundance of the compound (PMID 19997560)
- the compound results in increased cleavage of and results in increased activity of CASP3 protein (PMID 15498850)
- the compound results in increased cleavage of and results in increased activity of CASP8 protein (PMID 15498850)
- the compound results in increased cleavage of and results in increased activity of CASP9 protein (PMID 15498850)
- the compound inhibits the reaction [[Dexamethasone binds to NR3C1 protein] which results in decreased expression of CCL2 protein] (PMID 15187150)
- the compound inhibits the reaction [[Poly I-C co-treated with IL4 protein] results in increased expression of CCL5 mRNA] (PMID 23688403)
- the compound inhibits the reaction [TGFB1 protein results in increased expression of and results in increased secretion of CCN2 protein] (PMID 19429239)
- the compound inhibits the reaction [TGFB1 protein results in increased expression of CCN2 mRNA] (PMID 19429239)
- SMAD2 protein modified form affects the reaction [the compound inhibits the reaction [TGFB1 protein results in increased expression of CCN2]] (PMID 19429239)
- the compound inhibits the reaction [Tetradecanoylphorbol Acetate results in increased activity of CHUK protein] (PMID 15498850)
- the compound inhibits the reaction [IL1B protein results in increased expression of CSF2 mRNA] (PMID 14998300)
- the compound inhibits the reaction [IL1B protein results in increased expression of CSF2 protein] (PMID 14998300)
- the compound inhibits the reaction [Lipopolysaccharides results in increased expression of CSF2 mRNA] (PMID 12604364)
- Dexamethasone promotes the reaction [the compound inhibits the reaction [IL1B protein results in increased expression of CSF2 mRNA]] (PMID 14998300)
- the compound inhibits the reaction [deoxynivalenol results in decreased degradation of CXCL8 mRNA] (PMID 18485432)
- the compound inhibits the reaction [IL1B protein results in increased expression of CXCL8 mRNA] (PMID 14998300)
- the compound inhibits the reaction [[Poly I-C co-treated with IL4 protein] results in increased expression of CXCL8 mRNA] (PMID 23688403)
- the compound promotes the reaction [Lipopolysaccharides results in increased expression of CXCL8 protein] (PMID 20174873)
- [the compound co-treated with Tretinoin] results in increased expression of FABP4 mRNA (PMID 16573735)
- the compound inhibits the reaction [IL1B protein results in increased activity of [FOS protein binds to JUN protein]] (PMID 11457450)
- the compound promotes the reaction [NFE2L2 protein results in increased expression of GCLC protein] (PMID 21728338)
- Acetylcysteine inhibits the reaction [the compound results in increased expression of GCLC protein] (PMID 21728338)
- NFE2L2 protein affects the reaction [the compound results in increased expression of GCLC protein] (PMID 21728338)
- GSTM1 protein affects the metabolism of [the compound co-treated with Glutathione] (PMID 14979731)
- Acetylcysteine inhibits the reaction [the compound results in increased expression of HIF1A protein] (PMID 17658243)
- Buthionine Sulfoximine promotes the reaction [the compound results in increased expression of HIF1A protein] (PMID 17658243)
- Dithiothreitol inhibits the reaction [the compound results in increased expression of HIF1A protein] (PMID 17658243)
- Glutathione inhibits the reaction [the compound results in increased expression of HIF1A protein] (PMID 17658243)
- the compound results in increased expression of and results in increased activity of HMOX1 protein (PMID 19136476)
- [the compound results in increased expression of and results in increased activity of HMOX1 protein] which results in increased abundance of Iron (PMID 19136476)
- [[the compound results in increased expression of and results in increased activity of HMOX1 protein] which results in increased abundance of Iron] which results in increased abundance of Reactive Oxygen Species (PMID 19136476)
- [[[the compound results in increased expression of and results in increased activity of HMOX1 protein] which results in increased abundance of Iron] which results in increased abundance of Reactive Oxygen Species] which results in increased expression of MMP1 protein (PMID 19136476)
- [[the compound results in increased expression of and results in increased activity of HMOX1 protein] which results in increased abundance of Iron] which results in increased expression of MMP1 mRNA (PMID 19136476)
- Acetylcysteine inhibits the reaction [[[[the compound results in increased expression of and results in increased activity of HMOX1 protein] which results in increased abundance of Iron] which results in increased abundance of Reactive Oxygen Species] which results in increased expression of MMP1 protein] (PMID 19136476)
- HMOX1 protein promotes the reaction [the compound results in increased expression of and results in increased activity of MMP1 protein] (PMID 19136476)
- HSF1 protein inhibits the reaction [the compound results in increased expression of HMOX1 mRNA] (PMID 15618017)
- NFE2L2 protein promotes the reaction [the compound results in increased expression of HMOX1 mRNA] (PMID 19136476)
- zinc protoporphyrin inhibits the reaction [[the compound results in increased expression of and results in increased activity of HMOX1 protein] which results in increased abundance of Iron] (PMID 19136476)
- the compound inhibits the reaction [IL1B protein results in increased expression of IL1A mRNA] (PMID 14998300)
- the compound inhibits the reaction [IL1B protein affects the localization of RELA protein] (PMID 11457450)
- the compound inhibits the reaction [IL1B protein results in decreased abundance of Prostaglandins] (PMID 11457450)
- the compound inhibits the reaction [IL1B protein results in increased abundance of Nitric Oxide] (PMID 11457450)
- the compound inhibits the reaction [IL1B protein results in increased activity of [RELA protein binds to NFKB1 protein]] (PMID 11457450)
- the compound inhibits the reaction [IL1B protein results in increased expression of NOS2 mRNA] (PMID 11457450)
- the compound inhibits the reaction [IL1B protein results in increased expression of PTGS2 mRNA] (PMID 11457450)
- the compound inhibits the reaction [Lipopolysaccharides results in increased expression of IL1B mRNA] (PMID 12604364)
- the compound promotes the reaction [IL1B protein affects the localization of JUN protein] (PMID 11457450)
- the compound inhibits the reaction [[Poly I-C co-treated with IL4 protein] results in increased degradation of NFKBIA protein] (PMID 23688403)
- the compound inhibits the reaction [[Poly I-C co-treated with IL4 protein] results in increased expression of TSLP mRNA] (PMID 23688403)
- the compound inhibits the reaction [[Poly I-C co-treated with IL4 protein] results in increased expression of TSLP protein] (PMID 23688403)
- 4-(5H-dibenzo(a,d)cyclohepten-5-ylidene)-1-(4-(2H-tetrazol-5-yl)butyl)piperidine inhibits the reaction [amorolfine inhibits the reaction [[Poly I-C co-treated with IL4 protein] results in decreased secretion of the compound]] (PMID 23688403)
- 4-(5H-dibenzo(a,d)cyclohepten-5-ylidene)-1-(4-(2H-tetrazol-5-yl)butyl)piperidine inhibits the reaction [butenafine inhibits the reaction [[Poly I-C co-treated with IL4 protein] results in decreased secretion of the compound]] (PMID 23688403)
- 4-(5H-dibenzo(a,d)cyclohepten-5-ylidene)-1-(4-(2H-tetrazol-5-yl)butyl)piperidine inhibits the reaction [Itraconazole inhibits the reaction [[Poly I-C co-treated with IL4 protein] results in decreased secretion of the compound]] (PMID 23688403)
- 4-(5H-dibenzo(a,d)cyclohepten-5-ylidene)-1-(4-(2H-tetrazol-5-yl)butyl)piperidine inhibits the reaction [Ketoconazole inhibits the reaction [[Poly I-C co-treated with IL4 protein] results in decreased secretion of the compound]] (PMID 23688403)
- 4-(5H-dibenzo(a,d)cyclohepten-5-ylidene)-1-(4-(2H-tetrazol-5-yl)butyl)piperidine inhibits the reaction [luliconazole inhibits the reaction [[Poly I-C co-treated with IL4 protein] results in decreased secretion of the compound]] (PMID 23688403)
- 4-(5H-dibenzo(a,d)cyclohepten-5-ylidene)-1-(4-(2H-tetrazol-5-yl)butyl)piperidine inhibits the reaction [Terbinafine inhibits the reaction [[Poly I-C co-treated with IL4 protein] results in decreased secretion of the compound]] (PMID 23688403)
- amorolfine inhibits the reaction [[Poly I-C co-treated with IL4 protein] results in decreased secretion of the compound] (PMID 23688403)
- butenafine inhibits the reaction [[Poly I-C co-treated with IL4 protein] results in decreased secretion of the compound] (PMID 23688403)
- Itraconazole inhibits the reaction [[Poly I-C co-treated with IL4 protein] results in decreased secretion of the compound] (PMID 23688403)
- Ketoconazole inhibits the reaction [[Poly I-C co-treated with IL4 protein] results in decreased secretion of the compound] (PMID 23688403)
- luliconazole inhibits the reaction [[Poly I-C co-treated with IL4 protein] results in decreased secretion of the compound] (PMID 23688403)
- [Poly I-C co-treated with IL4 protein] results in decreased secretion of the compound (PMID 23688403)
- Terbinafine inhibits the reaction [[Poly I-C co-treated with IL4 protein] results in decreased secretion of the compound] (PMID 23688403)
- the compound inhibits the reaction [IL6 protein results in increased phosphorylation of STAT1 protein] (PMID 12847270)
- the compound inhibits the reaction [IL6 protein results in increased phosphorylation of STAT3 protein] (PMID 12847270)
- the compound inhibits the reaction [Lipopolysaccharides results in increased expression of IL6 mRNA] (PMID 12604364)
- the compound inhibits the reaction [Fatty Acids, Nonesterified inhibits the reaction [INS protein results in increased secretion of Glucose]] (PMID 14625208)
- the compound inhibits the reaction [Fatty Acids, Nonesterified results in decreased expression of INS mRNA] (PMID 14625208)
- [Dexamethasone co-treated with the compound] results in decreased secretion of LEP protein (PMID 11092516)
- the compound results in increased expression of and results in increased activity of MMP1 protein (PMID 19136476)
- Cycloheximide inhibits the reaction [the compound results in increased expression of MMP1 protein] (PMID 19136476)
- Dactinomycin inhibits the reaction [the compound results in increased expression of MMP1 protein] (PMID 19136476)
- Deferoxamine inhibits the reaction [the compound results in increased expression of MMP1 mRNA] (PMID 19136476)
- Deferoxamine inhibits the reaction [the compound results in increased expression of MMP1 protein] (PMID 19136476)
- NFE2L2 protein promotes the reaction [the compound results in increased expression of MMP1 mRNA] (PMID 19136476)
- the compound affects the localization of and results in increased activity of NFE2L2 protein (PMID 21728338)
- Acetylcysteine inhibits the reaction [the compound results in increased activity of NFE2L2 protein] (PMID 21728338)
- the compound inhibits the reaction [Dexamethasone binds to NR3C1 protein] (PMID 15187150)
- the compound binds to and results in increased activity of PPARA protein (PMID 9013583)
- the compound affects the localization of and results in increased expression of PPARG protein (PMID 23943857)
- the compound binds to and results in decreased activity of PPARG protein (PMID 12839938)
- the compound binds to and results in increased activity of PPARG protein (PMID 12065695, 12604364, 14979731)
- the compound binds to and results in increased localization of and results in increased activity of PPARG protein (PMID 11030710)
- the compound inhibits the reaction [deoxynivalenol results in increased expression of PPARG protein] (PMID 18485432)
- the compound inhibits the reaction [Fatty Acids, Nonesterified results in decreased expression of PPARG mRNA] (PMID 14625208)
- the compound inhibits the reaction [Lipopolysaccharides results in decreased expression of PPARG mRNA] (PMID 12604364)
- benzyloxycarbonylleucyl-leucyl-leucine aldehyde promotes the reaction [the compound results in increased activity of PPARG protein] (PMID 15707588)
- MG 262 promotes the reaction [the compound results in increased activity of PPARG protein] (PMID 15707588)
- PPARG protein affects the reaction [the compound results in decreased expression of TBXA2R mRNA alternative form] (PMID 16499875)
- PPARG protein mutant form results in decreased susceptibility to the compound (PMID 19922793)
- the compound binds to and results in increased activity of PTGDR protein (PMID 9579725)
- the compound inhibits the reaction [Prostaglandin D2 binds to PTGDR protein] (PMID 9579725)
- the compound binds to and results in increased activity of PTGDR2 protein (PMID 16256979)
- ramatroban inhibits the reaction [the compound binds to and results in increased activity of PTGDR2 protein] (PMID 16256979)
- the compound inhibits the reaction [Lipopolysaccharides results in increased expression of PTGS2 mRNA] (PMID 12604364)
- the compound inhibits the reaction [ciglitazone promotes the reaction [SR 11237 results in increased expression of RARB protein]] (PMID 12839938)
- the compound results in decreased phosphorylation of and results in decreased expression of RB1 protein (PMID 15729575)
- the compound inhibits the reaction [Lipopolysaccharides results in increased activity of RELA protein] (PMID 20174873)
- the compound inhibits the reaction [Lipopolysaccharides results in increased expression of RIGI mRNA] (PMID 16303604)
- the compound inhibits the reaction [TGFB1 protein results in increased phosphorylation of SMAD2 protein] (PMID 19429239)
- the compound promotes the reaction [TSHB protein results in increased expression of TG protein] (PMID 11078701)
- the compound inhibits the reaction [Lipopolysaccharides results in increased expression of TLR2 mRNA] (PMID 20174873)
- the compound inhibits the reaction [Lipopolysaccharides results in increased expression of TNF mRNA] (PMID 12604364)

Effects on cell and tissue processes:
- the compound results in decreased apoptotic process, in Stomach, Epithelial Cells, Cell Line (PMID 11397815)
- the compound results in increased apoptotic process, in Amnion, Cell Line (PMID 11785780)
- the compound results in increased apoptotic process, in Neuroglia, Cell Line, Tumor (PMID 15254749)
- the compound results in increased apoptotic process, in Epithelial Cells, Cell Line, Tumor (PMID 14514760)
- 2-chloro-5-nitrobenzanilide inhibits the reaction [the compound results in decreased apoptotic process], in Stomach, Epithelial Cells, Cell Line (PMID 11397815)
- benzoylcarbonyl-aspartyl-glutamyl-valyl-aspartyl-fluoromethyl ketone inhibits the reaction [the compound results in increased apoptotic process], in Epithelial Cells, Cell Line, Tumor (PMID 14514760)
- benzyloxycarbonyl-valyl-alanyl-aspartic acid analog inhibits the reaction [the compound results in increased apoptotic process], in Epithelial Cells, Cell Line, Tumor (PMID 14514760)
- the compound binds to and results in increased cAMP biosynthetic process, in HEK293 Cells (PMID 9579725)
- the compound results in decreased cell cycle, in Neuroglia, Cell Line, Tumor (PMID 15254749)
- the compound inhibits the reaction [IL2 protein results in increased cell population proliferation], in T-Lymphocytes (PMID 19888466)
- the compound results in decreased cell population proliferation, in Melanocytes, Cell Line, Tumor (PMID 12230498)
- the compound results in decreased cell population proliferation, in Neuroglia, Cell Line, Tumor (PMID 15254749)
- 2-chloro-5-nitrobenzanilide inhibits the reaction [the compound results in decreased cell population proliferation], in Neuroglia, Cell Line, Tumor (PMID 15254749)
- the compound results in decreased leukocyte degranulation, in T-Lymphocytes (PMID 19888466)
- the compound results in decreased leukocyte mediated cytotoxicity, in T-Lymphocytes (PMID 19888466)
- the compound results in decreased lymphocyte activation, in T-Lymphocytes (PMID 19888466)
- the compound inhibits the reaction [[Poly I-C co-treated with IL4 protein] results in increased positive regulation of NF-kappaB transcription factor activity], in Foreskin, Keratinocytes, Cells, Cultured (PMID 23688403)
- [amorolfine results in increased positive regulation of prostaglandin secretion] which results in increased secretion of the compound, in Foreskin, Keratinocytes, Cells, Cultured (PMID 23688403)
- [butenafine results in increased positive regulation of prostaglandin secretion] which results in increased secretion of the compound, in Foreskin, Keratinocytes, Cells, Cultured (PMID 23688403)
- [Itraconazole results in increased positive regulation of prostaglandin secretion] which results in increased secretion of the compound, in Foreskin, Keratinocytes, Cells, Cultured (PMID 23688403)
- [Ketoconazole results in increased positive regulation of prostaglandin secretion] which results in increased secretion of the compound, in Foreskin, Keratinocytes, Cells, Cultured (PMID 23688403)
- [luliconazole results in increased positive regulation of prostaglandin secretion] which results in increased secretion of the compound, in Foreskin, Keratinocytes, Cells, Cultured (PMID 23688403)
- [Terbinafine results in increased positive regulation of prostaglandin secretion] which results in increased secretion of the compound, in Foreskin, Keratinocytes, Cells, Cultured (PMID 23688403)

Compound: 15-deoxy-delta(12,14)-prostaglandin J2 (MeSH C097240)
